Compound: Myosin light chain phosphate
KEGG compound C03875
Also called: Myosin light-chain phosphate

Properties:
Formula: C4H7N2O6PR2

Reactions:
ATP + Myosin light chain <=> ADP + Myosin light chain phosphate (R03150, EC 2.7.11.18)
Myosin light chain phosphate + H2O <=> Myosin light chain + Orthophosphate (R03151, EC 3.1.3.53)

Comment:
Generic compound in reaction hierarchy

Cross-references:
PubChem: 6609
